A lipid-related gene of Mus musculus (LIPID MAPS Proteome Database).

EC Number: 6.2.1.3
Catalytic Activity: ATP + a long-chain fatty acid + CoA = AMP + diphosphate + an acyl-CoA. {ECO:0000269 PubMed:11112418, ECO:0000269 PubMed:14516277}.
Function: Mediates activation of long-chain fatty acids for both synthesis of cellular lipids, and degradation via beta-oxidation. Able to activate long-chain fatty acids. Can activate diverse saturated, monosaturated and polyunsaturated fatty acids (By similarity). {ECO:0000250}.
Similarity: Belongs to the ATP-dependent AMP-binding enzyme family. Bubblegum subfamily. {ECO:0000305}.
Subcellular Location: Cytoplasm {ECO:0000250}. Cytoplasmic vesicle. Microsome. Endoplasmic reticulum.
Tissue Specificity: Mainly expressed in brain. Also expressed in adrenal gland and testis. In brain, it is present in cerebral cortical and cerebellar neurons and in steroidogenic cells of the adrenal gland, testis and ovary (at protein level). {ECO:0000269 PubMed:11112418, ECO:0000269 PubMed:12975357, ECO:0000269 PubMed:14516277, ECO:0000269 PubMed:16469493}.
KEGG pathways: Adipocytokine signaling pathway; PPAR signaling pathway
GO function: ATP binding (IEA); long-chain fatty acid-CoA ligase activity (ISS); very long-chain fatty acid-CoA ligase activity (ISS)
GO process: long-chain fatty acid metabolic process (ISS); ovarian follicle atresia (IEA); response to glucocorticoid (IMP); very long-chain fatty acid metabolic process (ISS)
GO component: cytoplasmic vesicle (IEA); intracellular membrane-bounded organelle (IEA)
Domains: AMP-binding, conserved site; AMP-dependent synthetase/ligase

Name of this entry: Acsbg1, acyl-CoA synthetase bubblegum family member 1 (Mus musculus).